Type: protein
Organism: Homo sapiens

Curated causal relations that act on it:
SMAD3 (SMAD family member 3) up-regulates [this protein].
  Evidence (PMID 15367216; Homo sapiens): The TCR, IL-2R, and TbetaR must all be stimulated to induce [this protein] + Tregs. Failure to engage any one of these receptors prevents the generation of [this protein] + Tregs
  Evidence (PMID 19701891; Homo sapiens): TGF-beta1-activated Smad3 plays a major role in the expression of [this protein], since TGF-beta1-induced-Treg generation from Smad3(-/-) mice is markedly reduced and abolished by inactivating Smad2

STAT5A (Signal transducer and activator of transcription 5A) up-regulates [this protein].
  Evidence (PMID 18270368; Homo sapiens): We demonstrate that the signal transducer and activator of transcription 5 (STAT5)-signaling cytokines, IL-2, IL-15 and to a lesser extent IL-7, induce [this protein] up-regulation in vitro in activated human Teff cell

9-cis-retinoic acid (chemical) up-regulates the activity of [this protein] by transcriptional regulation (indirect).
  Evidence (PMID 18684916; Homo sapiens, culture condition:CD4+ cell): RA enhances TGF-β signaling by increasing the expression and phosphorylation of Smad3 and this translates into increased [this protein] expression.

STAT3 (Signal transducer and activator of transcription 3) down-regulates [this protein] (indirect).
  Evidence (PMID 18156621; Homo sapiens): Our results demonstrate that IL-27 inhibits the acquisition of the Treg phenotype at the level of [this protein]. The inhibitory effect of IL-27 on Treg generation was at least partially signal transducer and activator of transcription 3 (STAT3) dependent as examined by targeted STAT3 protein inhibition using small interfering RNA (siRNA)

2-hydroxyglutarate (small molecule) down-regulates the activity of [this protein] by chemical inhibition (indirect).
  Evidence (PMID 33114536; Homo sapiens): Moreover, glutamate oxaloacetate transaminase 1 (GOT1), an enzyme involved in glutamine metabolism, exerts pro-inflammatory effects by producing 2-hydroxyglutarate, which hinders the expression of [this protein] and thus blocks the formation of Tregs.

GSK3B (Glycogen synthase kinase-3 beta) destabilizes [this protein] by phosphorylation at Ser270 (KMALTKAsSVASSDK), Ser274 (TKASSVAsSDKGSCC).
  Evidence (PMID 27432879; Homo sapiens, HEK-293T cell): Our previous study showed, by mass spectrometry analysis, that GSK-3β phosphorylates [this protein] at Ser270 and Ser274
  Evidence (PMID 27432879; Homo sapiens, HEK-293T cell): Our previous study showed, by mass spectrometry analysis, that GSK-3β phosphorylates [this protein] at Ser270 and Ser275

LCK (Tyrosine-protein kinase Lck) down-regulates [this protein] by phosphorylation at Tyr342 (NMRPPFTyATLIRWA).
  Evidence (PMID 24155921; Homo sapiens): Lck phosphorylated tyr-342 of [this protein] by immunoprecipitation and in vitro kinase assay, and the replacement of tyr-342 with phenylalanine (y342f) abolished the ability to suppress mmp9 expression.

SCF-betaTRCP (complex: SKP1, CUL1, BTRC) destabilizes [this protein] by polyubiquitination at Lys356 (AILEAPEkQRTLNEI).
  Evidence (PMID 27432879; Homo sapiens, HEK-293T cell): The ubiquitination site of [this protein] is Lys356

DNMT1 (DNA (cytosine-5)-methyltransferase 1) represses the expression of [this protein] by transcriptional regulation.
  Evidence (PMID 32905139; Homo sapiens, lymphocyte): Our results showed that arsenic induced the high expression of DNMT1 and [this protein] gene promoter methylation level, thereby inhibiting the expression levels of [this protein], followed by decreasing Tregs and reducing related anti-inflammatory cytokines, such as interleukin 10 (IL-10) and interleukin 10 (IL-35)

Regulated entity: FOXP3
Identifier: Q9BZS1
Protein name: Forkhead box protein P3